Lysine biosynthesis in Corynebacterium striatum
Subsystem of iCstr1054FB23 (BioModels MODEL2304270001), a genome-scale metabolic model of Corynebacterium striatum. It holds 9 reactions and 13 genes.

- L-Aspartate + ATP ⇌ 4-Phospho-L-aspartate + ADP in the default. Aspartate kinase (EC 2.7.2.4), encoded by I6I11_10170.
- L-Aspartate 4-semialdehyde + NADP+ + Phosphate ⇌ 4-Phospho-L-aspartate + H+ + NADPH in the default. Aspartate-semialdehyde dehydrogenase (EC 1.2.1.11), encoded by I6I11_10175.
- L-Homoserine + NADP+ ⇌ L-Aspartate 4-semialdehyde + H+ + NADPH in the default. Homoserine dehydrogenase (NADPH) (EC 1.1.1.3), encoded by I6I11_01310.
- H2O + N-Succinyl-LL-2,6-diaminoheptanedioate → LL-2,6-Diaminoheptanedioate + Succinate in the default. Succinyl-diaminopimelate desuccinylase (EC 3.5.1.18), encoded by I6I11_09530 or I6I11_13285 or I6I11_01010.
- LL-2,6-Diaminoheptanedioate ⇌ Meso-2,6-Diaminoheptanedioate in the default. Diaminopimelate epimerase (EC 5.1.1.7), encoded by I6I11_03805.
- Meso-2,6-Diaminoheptanedioate + H+ → CO2 + L-Lysine in the default. Diaminopimelate decarboxylase (EC 4.1.1.20), encoded by I6I11_01305.
- H2O + Succinyl-CoA + 2,3,4,5-Tetrahydrodipicolinate → CoA + N-Succinyl-2-L-amino-6-oxoheptanedioate in the default. Tetrahydrodipicolinate succinylase (EC 2.3.1.117), encoded by I6I11_01000.
- 2-Oxoglutarate + N-Succinyl-LL-2,6-diaminoheptanedioate ⇌ L-Glutamate + N-Succinyl-2-L-amino-6-oxoheptanedioate in the default. Succinyldiaminopimelate transaminase (EC 2.6.1.17), encoded by I6I11_13340 or I6I11_00975 or I6I11_02840.
- 2 Oxoadipate + L-Glutamate ⇌ L 2 Aminoadipate + 2-Oxoglutarate in the default. 2 aminoadipate transaminase (EC 2.6.1.39), encoded by I6I11_10105.